Hyperactive nucleotide synthesis confers resistance to a range of therapeutic interventions
Nucleotide metabolism: a pan-cancer metabolic dependency. Nicholas J. Mullen, et al. Nat Rev Cancer. 2023 Mar 27 :1-20. PMC10041518, F5

a, Gemcitabine, or 2′,2′-difluorodeoxycytidine (dFdC), is in molecular competition with endogenous deoxycytidylate species at every stage of its metabolism, from uptake to phosphorylation to incorporation into elongating nascent DNA. The efficacy of gemcitabine can therefore be enhanced by depleting cellular deoxycytidylate nucleotides through either dihydroorotate dehydrogenase (DHODH) inhibition or disruption of oncogenic signalling through mucin 1 (MUC1) and hypoxia-inducible factor 1α (HIF1α) as this increases the proportion of gemcitabine-derived nucleotides relative to their endogenous counterparts. b, Various cytotoxic anticancer therapies operate by causing double-strand breaks (DSBs) in DNA. Adaptive resistance to these therapies emerges downstream of hyperactive DSB repair, which requires large amounts of deoxynucleotide triphosphates (dNTPs). Inhibition of dNTP synthesis therefore enhances the efficacy of these therapies in many contexts. c, Aside from its role in pyrimidine synthesis, DHODH also opposes ferroptosis by neutralizing mitochondrial lipid peroxide radicals through the generation of reduced ubiquinol and opposes apoptosis by contributing to mitochondrial membrane potential. DHODH inhibition therefore sensitizes cancer cells to ferroptosis and apoptosis-inducing agents such as GPX4 inhibitors and TNF-related apoptosis-inducing ligand (TRAIL), respectively. ΔΨm, mitochondrial membrane potential; 5-FU, 5-fluorouracil; BQ, brequinar; CAD, carbamoyl phosphate synthetase II, aspartate transcarbamoylase, dihydroorotase; CAF, cancer-associated fibroblast; CMPK, cytidine monophosphate kinase; CTPS, cytidine triphosphate synthase; dC, deoxycytidine; dCDP, deoxycytidine phosphate; DCK, deoxycytidine kinase; dCMP, deoxycytidine monophosphate; dCTP, deoxycytidine triphosphate; dFdCDP, gemcitabine diphosphate; dFdCMP, gemcitabine monophosphate; dFdCTP, gemcitabine triphosphate; DHO, dihydroorotate; dTTP, deoxythymidine triphosphate; ENT1/2, equilibrative nucleoside transporters 1 and 2; G6P, glucose 6-phosphate; GSH, reduced glutathione; GSSG, oxidized glutathione; IMM, inner mitochondrial membrane; Lef, leflunomide; MPA, mycophenolic acid; NDPK, nucleoside-diphosphate kinase; NonOx PPP, non-oxidative pentose phosphate pathway; Pem, pemetrexed; PRPP, phosphoribosyl pyrophosphate; RNR, ribonucleotide reductase; TAM, tumour-associated macrophage; UMP, uridine monophosphate; UMPS, UMP synthase; UTP, uridine triphosphate.

Automatic matches of the figure's words to Homo sapiens gene names (unchecked): DCK, GPX4, TAM, DHODH, CAD, HIF1A, UMPS
